Pathway figure: Timeline for cell culture procedures
Paper: Purinergic Signaling Pathway in Human Olfactory Neuronal Precursor Cells. Héctor Solís-Chagoyán, et al. Stem Cells Int. 2019;2019:2728786. PMC6466875, F1

Caption: Timeline for cell culture procedures. Cells were obtained by exfoliation of the human olfactory epithelium and cultured in DMEM/F12 medium supplemented with 10% FBS, 2 mM glutamine, and 1% streptomycin-penicillin, at 37°C with 5% CO2. A clonal culture was obtained through the limiting dilution procedure. Red arrows indicate the precise passages from where samples were taken for experiments. hONPC: human olfactory neuronal precursor cell.
